Ortholog: flavoprotein hydroxylase
KEGG ortholog K16022
Symbol: rif19

Pathways
* Biosynthesis of ansamycins (map01051)
* Type I polyketide structures (map01052)

Functional classification
* KEGG Orthology (KO) > Brite Hierarchies > Protein families: metabolism > Polyketide biosynthesis proteins
* Polyketide biosynthesis proteins > Polyketide tailoring proteins > Oxygenase

References
* Xu J et al. Identification of tailoring genes involved in the modification of the polyketide backbone of rifamycin B by Amycolatopsis mediterranei S699. Microbiology 151:2515-28 (2005) doi:10.1099/mic.0.28138-0
* Wu Y et al. Cloning and functional analysis of the naphthomycin biosynthetic gene cluster in Streptomyces sp. CS. Mol Biosyst 7:2459-69 (2011) doi:10.1039/c1mb05036b
